# Elisrasib
KEGG drug D13352

Properties
  Formula: C32H35F6N7O3
  Exact mass: 679.2706
  Mol weight: 679.65

Efficacy
  Antineoplastic

Targets
  KRAS

Pathways of the targets
  Ras signaling pathway (hsa04014)
  PI3K-Akt signaling pathway (hsa04151)
  Pathways in cancer (hsa05200)

Classification
  Target-based classification of drugs > Not elsewhere classified > Environmental information processing > G protein > KRAS

Comment
  Treatment of advanced solid tumors

Cross-references
  CAS: 2914919-85-8
  PubChem: 528799055
